Regulon: Glycine regulon
Organism: Shewanella sp ANA-3
Source: RegPrecise 3
Regulator type: RNA regulatory element
Size: 1 genes in 1 operons
Method: comparative genomics reconstruction; positions are relative to the first gene's start codon
Biological process: Glycine metabolism
Effector: Glycine
Regulator family: RF00504
Regulog: Glycine - Shewanellaceae

Regulated operons:
- glyP. Element: GATGAAGGTAGCAGG... at -391 (score 42.3); GCCTCTGGAGAGACT... at -271 (score 52.9). Genes: glyP (Shewana3_3420): Sodium/glycine symporter GlyP.
